probable translocation protein in type III secretion (PA1692); also called pscS

Organism: Pseudomonas aeruginosa PAO1
Location: Cytoplasmic Membrane
General function: protein secretion, transport